Candidate Mus musculus genes, from OCR of the figure and alias matching: Tir1, Hfe, Cd99

Caption: HFE and classical MHC I molecules present homologous structures and are synthesized and folded within the endoplasmic reticulum. A) Structures of HLA‐A2 and HFE and binding sites to antigen presentation chaperones for HLA‐A2, as well as degree of conservation of these sites in HFE. B) Schema depicting the MHC I antigen presentation pathway as well as HFE synthesis, surface transport, and expression.
Paper: The hemochromatosis protein HFE 20 years later: An emerging role in antigen presentation and in the immune system. Alexandre Reuben, et al. Immun Inflamm Dis. 2017 Sep;5(3):218-232. PMC5569368, F4
Pathway figure: HFE and classical MHC I molecules present homologous structures and are synthesized and folded within the endoplasmic reticulum
